diazepinylbenzoic acid
Homo sapiens, Comparative Toxicogenomics Database, MeSH C438269

Diazepinylbenzoic acid results in decreased activity of protein:
- RXRA (PMID 27894914)

Interactions in context:
- [diazepinylbenzoic acid co-treated with [Ascorbic Acid co-treated with beta-glycerophosphoric acid co-treated with Dexamethasone co-treated with INS protein]] results in decreased expression of ABCA1 mRNA (PMID 25932594)
- diazepinylbenzoic acid inhibits the reaction [[LG 100268 co-treated with [Ascorbic Acid co-treated with beta-glycerophosphoric acid co-treated with Dexamethasone co-treated with INS protein]] results in increased expression of ABCA1 mRNA] (PMID 25932594)
- diazepinylbenzoic acid inhibits the reaction [[tributyltin co-treated with [Ascorbic Acid co-treated with beta-glycerophosphoric acid co-treated with Dexamethasone co-treated with INS protein]] results in increased expression of ABCA1 mRNA] (PMID 25932594)

Effects on cell and tissue processes:
- diazepinylbenzoic acid inhibits the reaction [LG 100268 inhibits the reaction [[Ascorbic Acid co-treated with beta-glycerophosphoric acid co-treated with Dexamethasone co-treated with INS protein] results in increased positive regulation of bone development]], in Mesenchymal Stem Cells, Cells, Cultured (PMID 25932594)
- diazepinylbenzoic acid inhibits the reaction [Rosiglitazone inhibits the reaction [[Ascorbic Acid co-treated with beta-glycerophosphoric acid co-treated with Dexamethasone co-treated with INS protein] results in increased positive regulation of bone development]], in Mesenchymal Stem Cells, Cells, Cultured (PMID 25932594)
- diazepinylbenzoic acid inhibits the reaction [tributyltin inhibits the reaction [[Ascorbic Acid co-treated with beta-glycerophosphoric acid co-treated with Dexamethasone co-treated with INS protein] results in increased positive regulation of bone development]], in Mesenchymal Stem Cells, Cells, Cultured (PMID 25932594)
